Compound: Fluvalinate
KEGG compound C10989

## Properties
* Formula: C26H22ClF3N2O3
* Exact mass: 502.1271
* Mol weight: 502.91

## Classification
* Pesticides > Obsolete pesticides > Insecticides > Others

## Cross-references
* CAS: 69409-94-5
* PubChem: 13172
* NIKKAJI: J679.968J
